Organism: Mus musculus
Source: miRTarBase
Content: experimentally tested microRNA to target interactions; genes are those of the organism named

Weak evidence from HITS-CLIP聽, PMID 24038734 (2):
- Map1b (microtubule-associated protein 1B)
- Rab1a (RAB1A, member RAS oncogene family)

microRNA: hsa-miR-3978
